Source: MetaCyc pathway diagram

Processes:
1. NAD+ + xylitol <=> H+ + D-xylulose + NADH
   catalysed by: EltD; D-sorbitol dehydrogenase / NAD-xylitol dehydrogenase; xylitol dehydrogenase; NAD-dependent xylitol dehydrogenase (needs or is activated by cys) (inhibited by p-chloromercuribenzoate); L-iditol 2-dehydrogenase; GutB; XdhA; D-sorbitol dehydrogenase
2. ATP + D-xylulose => H+ + D-xylulose 5-phosphate + ADP
   catalysed by: D-xyulokinase; XkiA (inhibited by ADP, AMP); D-xylulokinase (inhibited by ADP, AMP, cyclic-AMP); DalK; D-xylulokinase; MtlY; XylB (needs or is activated by Mg2+) (inhibited by adenylyl-imidodiphosphate, 5-fluoro-xylulose); AtlB

Pathway name: xylitol degradation I

Identifier: LARABITOLUTIL-PWY
